N-(adamtan-1-yl)-1-pentyl-1H-indole-3-carboxamide
Homo sapiens, Comparative Toxicogenomics Database, MeSH C584513

Interactions in context:
- N-(adamtan-1-yl)-1-pentyl-1H-indole-3-carboxamide analog inhibits the reaction [3-(2-hydroxy-4-(1,1-dimethylheptyl)phenyl)-4-(3-hydroxypropyl)cyclohexanol binds to and results in increased activity of CNR1 protein] (PMID 27429655)
- N-(adamtan-1-yl)-1-pentyl-1H-indole-3-carboxamide analog inhibits the reaction [[3-(2-hydroxy-4-(1,1-dimethylheptyl)phenyl)-4-(3-hydroxypropyl)cyclohexanol binds to and results in increased activity of CNR1 protein] inhibits the reaction [Colforsin results in increased chemical synthesis of Cyclic AMP]] (PMID 27429655)
- N-(adamtan-1-yl)-1-pentyl-1H-indole-3-carboxamide inhibits the reaction [3-(2-hydroxy-4-(1,1-dimethylheptyl)phenyl)-4-(3-hydroxypropyl)cyclohexanol binds to and results in increased activity of CNR1 protein] (PMID 27429655)
- N-(adamtan-1-yl)-1-pentyl-1H-indole-3-carboxamide inhibits the reaction [[3-(2-hydroxy-4-(1,1-dimethylheptyl)phenyl)-4-(3-hydroxypropyl)cyclohexanol binds to and results in increased activity of CNR1 protein] inhibits the reaction [Colforsin results in increased chemical synthesis of Cyclic AMP]] (PMID 27429655)
- N-(adamtan-1-yl)-1-pentyl-1H-indole-3-carboxamide analog inhibits the reaction [3-(2-hydroxy-4-(1,1-dimethylheptyl)phenyl)-4-(3-hydroxypropyl)cyclohexanol binds to and results in increased activity of CNR2 protein] (PMID 27429655)
- N-(adamtan-1-yl)-1-pentyl-1H-indole-3-carboxamide analog inhibits the reaction [[3-(2-hydroxy-4-(1,1-dimethylheptyl)phenyl)-4-(3-hydroxypropyl)cyclohexanol binds to and results in increased activity of CNR2 protein] inhibits the reaction [Colforsin results in increased chemical synthesis of Cyclic AMP]] (PMID 27429655)
- N-(adamtan-1-yl)-1-pentyl-1H-indole-3-carboxamide inhibits the reaction [3-(2-hydroxy-4-(1,1-dimethylheptyl)phenyl)-4-(3-hydroxypropyl)cyclohexanol binds to and results in increased activity of CNR2 protein] (PMID 27429655)
- N-(adamtan-1-yl)-1-pentyl-1H-indole-3-carboxamide inhibits the reaction [[3-(2-hydroxy-4-(1,1-dimethylheptyl)phenyl)-4-(3-hydroxypropyl)cyclohexanol binds to and results in increased activity of CNR2 protein] inhibits the reaction [Colforsin results in increased chemical synthesis of Cyclic AMP]] (PMID 27429655)
- N-(adamtan-1-yl)-1-pentyl-1H-indole-3-carboxamide inhibits the reaction [lysophosphatidylinositol binds to and results in increased activity of GPR55 protein] (PMID 27429655)

Effects on cell and tissue processes:
- N-(adamtan-1-yl)-1-pentyl-1H-indole-3-carboxamide inhibits the reaction [[lysophosphatidylinositol binds to and results in increased activity of GPR55 protein] which results in increased desensitization of G protein-coupled receptor signaling pathway by arrestin], in CHO Cells (PMID 27429655)
